Pathway figure: Molecular mechanisms of Shigella effector proteins: a common pathogen among diarrheic pediatric population
Paper: Molecular mechanisms of Shigella effector proteins: a common pathogen among diarrheic pediatric population. Ahmad Nasser, et al. Mol Cell Pediatr. 2022 Dec;9:12. PMC9207015, F1
Text mining of the figure suggests these Homo sapiens genes: TRAF6, MYD88, TAB3
Text mining of the figure suggests these Mus musculus genes: Traf6, Myd88, Tab3

Caption: Interaction between Shigella effectors and the host cell that mediated activation and suppressive effects. OspI, Shigella effector encoded by ORF169b on the large plasmid and delivered by the T3SS; Ubc13, ubiquitin-conjugating enzyme that has a main role in the NF-κB signal transduction pathway in human infections; TRAF, tumor necrosis factor receptor (TNF-R)-associated factor; IpaH, invasion plasmid antigen H gene sequence; NEMO, NF-κB essential modulator; GPB, guanylate-binding protein; OspB, effector that is secreted through the T3SS; ERK, extracellular regulated kinase; PLA2, phospholipase A2; IRAK, interleukin-1-receptor-associated kinase; MyD88, myeloid differentiation primary response 88; IKB, inhibitor of NF-κB
